Organism: Chromobacterium violaceum ATCC 12472
Source: RegPrecise 3
Regulator type: Transcription factor
Size: 2 genes in 1 operons
Method: comparative genomics reconstruction; positions are relative to the first gene's start codon

Regulated operons:
Operon COG2513-PF02627
  Site: TCATGGCCTATT-(12)-TTTTGGCTCTCA-(2)-ATTGTACCATGC at -39 (score 11.4)
  COG2513 (CV1518): Probable carboxyvinyl-carboxyphosphonate phosphorylmutase (EC 2.7.8.23)
  PF02627 (CV1519): Carboxymuconolactone decarboxylase

Regulon: CV1517 regulon
Regulator family: GntR/MocR
Regulator locus tag: CV1517
Regulog: CV1517 - Various betaproteobacteria
